Reaction: N-acetyl-alpha-D-galactosamine 1-phosphate + H(+) + ADP = N-acetyl-beta-D-galactosamine + ATP
Mass and charge balanced.
Compounds:
- N-acetyl-alpha-D-galactosamine 1-phosphate (MNXM1105799; chebi:61970), C8H14NO9P, charge -2, SMILES CC(=O)N[C@H]1[C@@H](OP(=O)([O-])[O-])O[C@H](CO)[C@H](O)[C@@H]1O
- H(+) (MNXM1; mnx:PROTON), H, charge 1, SMILES [H+]
- ADP (MNXM40333; chebi:456216), C10H12N5O10P2, charge -3, SMILES NC1=NC=NC2=C1N=CN2[C@@H]1O[C@H](COP(=O)([O-])OP(=O)([O-])[O-])[C@@H](O)[C@H]1O
- N-acetyl-beta-D-galactosamine (MNXM2543; chebi:28497), C8H15NO6, charge 0, SMILES CC(=O)N[C@@H]1[C@@H](O)[C@@H](O)[C@@H](CO)O[C@H]1O
- ATP (MNXM3; chebi:30616), C10H12N5O13P3, charge -4, SMILES NC1=NC=NC2=C1N=CN2[C@@H]1O[C@H](COP(=O)([O-])OP(=O)([O-])OP(=O)([O-])[O-])[C@@H](O)[C@H]1O

The same reaction in each source database:
- ModelSEED: ATP + N-Acetyl-beta-D-galactosamine = ADP + H+ + N-Acetyl-D-galactosamine 1-phosphate

Names: ATP:N-acetyl-D-galactosamine 1-phosphotransferase; R08967; N-acetylgalactosamine kinase
EC numbers: 2.7.1.157 (N-acetylgalactosamine kinase)
Source identifiers: ModelSEED rxn15881
MetaNetX MNXR173619
